CTSK: innate immunity interactions
Curated in InnateDB. Organism: Homo sapiens.

- CTSK physically interacts with Nfatc1 (physical interaction; CTSK dna). electrophoretic mobility supershift assay, PMID 15304486
- CTSK physically interacts with Sfpi1 (physical interaction; CTSK dna). electrophoretic mobility shift assay, PMID 15304486
- Cleavage reaction involving CTSK and CAMP (cleavage reaction). protease assay, PMID 25884905
- Cleavage reaction involving RARRES2 and CTSK (cleavage reaction; CTSK as enzyme, RARRES2 as enzyme target). enzymatic study, PMID 21715684
- NFATC1 interacts with CTSK (physical association; CTSK dna). chromatin immunoprecipitation assay, osteoclast, peripheral blood mononuclear cell, PMID 15304486
- SPI1 interacts with CTSK (physical association; CTSK dna). chromatin immunoprecipitation assay, osteoclast, peripheral blood mononuclear cell, PMID 15304486